MNXR117299: 3-momoiodothyronine 3-deiodinase

Reaction: L-thyronine (MNXM13043) + iodide (MNXM1371248) + Acceptor (MNXM8975) = a reduced two electron carrier (MNXM36) + 3-iodo-L-thyronine (MNXM6832)
Not balanced or not checked.
Compounds:
- L-thyronine (MNXM13043; chebi:233333), C15H15NO4, charge 0, SMILES [NH3+][C@@H](CC1=CC=C(OC2=CC=C(O)C=C2)C=C1)C(=O)[O-]
- iodide (MNXM1371248; chebi:16382), I, charge -1, SMILES [I-]
- Acceptor (MNXM8975; keggC:C00028)
- a reduced two electron carrier (MNXM36; metacycM:Donor-H2), H4*, charge 0, SMILES [H][*]([H])([H])[H]
- 3-iodo-L-thyronine (MNXM6832; chebi:232627), C15H14INO4, charge 0, SMILES [NH3+][C@@H](CC1=CC=C(OC2=CC=C(O)C=C2)C(I)=C1)C(=O)[O-]

The same reaction in each source database:
- MetaCyc RXN-12031: 3-monoiodothyronine + a reduced two electron carrier => L-thyronine + an oxidized electron carrier + iodide + H+
- ModelSEED rxn22326 (3-momoiodothyronine 3-deiodinase; RXN-12031.c): 3-monoiodo-L-thyronine + Donor-H2 = H+ + I- + Acceptor + 4-(4-hydroxyphenoxy)-L-phenylalanine
- ModelSEED rxn22327 (3-momoiodothyronine 3-deiodinase; RXN-12031.e): 3-monoiodo-L-thyronine + Donor-H2 = H+ + I- + Acceptor + 4-(4-hydroxyphenoxy)-L-phenylalanine
